ModelSEED biochemistry: EC 2.4.1 (part 2 of 14)

1594 reactions.

RXN-4736.c (rxn24003): O-beta-D-Glucosylzeatin + UDP-GLUCOSE <=> UDP + H+ + trans-zeatin-O-glucoside-7-N-glucoside. EC 2.4.1.-; dG'0 -2.1 +/- 0.5 kcal/mol (eQuilibrator); MetaCyc RXN-4736
RXN-4736.c.metaexp.CPD-12575 (rxn24004): UDP-glucose + O-beta-D-Glucosylzeatin <=> UDP + H+ + trans-zeatin-O-glucoside-7-N-glucoside. EC 2.4.1.-; dG'0 -1.4 +/- 0.6 kcal/mol (eQuilibrator); MetaCyc RXN-4736
RXN-4737.c (rxn24005): dihydrozeatin-9-N-glucoside + UDP-GLUCOSE <=> UDP + H+ + dihydrozeatin-9-N-glucoside-O-glucoside. EC 2.4.1.-; dG'0 -3.6 +/- 0.5 kcal/mol (eQuilibrator); MetaCyc RXN-4737
RXN-4737.c.metaexp.CPD-12575 (rxn24006): UDP-glucose + dihydrozeatin-9-N-glucoside <=> UDP + H+ + dihydrozeatin-9-N-glucoside-O-glucoside. EC 2.4.1.-; dG'0 -3.0 +/- 0.6 kcal/mol (eQuilibrator); MetaCyc RXN-4737
RXN-6380.c (rxn24150): UDP-N-acetylglucosamine + Decaprenol phosphate <=> UMP + GlcNAc-PP-C50. EC 2.4.1.-, 2.7.8.35; MetaCyc RXN-6380; Rhea 34071, 34072, 34073, 34074
RXN-7062.c (rxn24230): Curcumin + UDP-GLUCOSE => UDP + H+ + Curcumin monoglucoside. EC 2.4.1.-; dG'0 -19.1 +/- 0.4 kcal/mol (eQuilibrator); MetaCyc RXN-7062
RXN-7063.c (rxn24231): Curcumin monoglucoside + UDP-GLUCOSE => UDP + H+ + Curcumin diglucoside. EC 2.4.1.-; dG'0 -19.1 +/- 0.4 kcal/mol (eQuilibrator); MetaCyc RXN-7063
RXN-7064.c (rxn24232): Curcumin monoglucoside + UDP-GLUCOSE <=> UDP + H+ + curcumin 4'-O-beta-D-gentiobioside. EC 2.4.1.-; dG'0 -3.6 +/- 0.5 kcal/mol (eQuilibrator); MetaCyc RXN-7064
RXN-7065.c (rxn24234): Curcumin diglucoside + UDP-GLUCOSE <=> UDP + H+ + curcumin 4'-O-beta-D-gentiobiosyl 4''-O-beta-D-glucoside. EC 2.4.1.-; dG'0 -3.6 +/- 0.5 kcal/mol (eQuilibrator); MetaCyc RXN-7065
RXN-7066.c (rxn24236): curcumin 4'-O-beta-D-gentiobioside + UDP-GLUCOSE => UDP + H+ + curcumin 4'-O-beta-D-gentiobiosyl 4''-O-beta-D-glucoside. EC 2.4.1.-; dG'0 -19.1 +/- 0.4 kcal/mol (eQuilibrator); MetaCyc RXN-7066
RXN-7067.c (rxn24238): curcumin 4'-O-beta-D-gentiobiosyl 4''-O-beta-D-glucoside + UDP-GLUCOSE <=> UDP + H+ + curcumin 4',4''-O-beta-D-digentiobioside. EC 2.4.1.-; dG'0 -3.6 +/- 0.5 kcal/mol (eQuilibrator); MetaCyc RXN-7067
RXN-761.c (rxn24327): ADPglucose + alpha-D-Glucose 6-phosphate <=> ADP + H+ + Trehalose 6-phosphate. EC 2.4.1.-; MetaCyc RXN-761
RXN-7732.c (rxn24413): UDP-L-rhamnose + Prunin <=> UDP + H+ + Narirutin. EC 2.4.1.-; dG'0 -3.6 +/- 0.5 kcal/mol (eQuilibrator); MetaCyc RXN-7732
RXN-7760.c (rxn24428): UDP-L-rhamnose + hesperitin-7-O-beta-D-glucoside <=> UDP + H+ + Neohesperidin. EC 2.4.1.-; dG'0 -2.1 +/- 0.5 kcal/mol (eQuilibrator); MetaCyc RXN-7760
RXN-7801.c (rxn24452): O-Glucosylsterols + Plant-Ceramides-I <=> Glucosyl-Ceramides + Sterols. EC 2.4.1.-; MetaCyc RXN-7801
RXN-7801.v (rxn24453): O-Glucosylsterols + Plant-Ceramides-I <=> Glucosyl-Ceramides + Sterols. EC 2.4.1.-; MetaCyc RXN-7801; obsolete duplicate of rxn24452
RXN-7828.c (rxn24466): Pelargonidin 3-glucoside + UDP-GLUCOSE => UDP + H+ + pelargonidin-3,5-diglucoside. EC 2.4.1.-; dG'0 -18.9 +/- 0.4 kcal/mol (eQuilibrator); MetaCyc RXN-7828
RXN-7828.c.metaexp.CPD-12575 (rxn24467): UDP-glucose + Pelargonidin 3-glucoside => UDP + H+ + pelargonidin-3,5-diglucoside. EC 2.4.1.-; dG'0 -18.3 +/- 0.5 kcal/mol (eQuilibrator); MetaCyc RXN-7828
RXN-8005.c (rxn24556): IdB 1027 + UDP-GLUCOSE <=> UDP + H+ + cyanidin 5-O-beta-D-glucoside. EC 2.4.1.-; dG'0 -19.6 +/- 0.4 kcal/mol (eQuilibrator); MetaCyc RXN-8005
RXN-8006.c (rxn24558): cyanidin 5-O-beta-D-glucoside + UDP-GLUCOSE => UDP + cyanidin-3,5-diglucoside. EC 2.4.1.-; MetaCyc RXN-8006
RXN-8010.c (rxn24564): Isoliquiritigenin + UDP-GLUCOSE => UDP + H+ + isoliquiritigenin 4'-glucoside. EC 2.4.1.-; dG'0 -19.0 +/- 0.4 kcal/mol (eQuilibrator); MetaCyc RXN-8010
RXN-8011.c (rxn24566): Butein + UDP-GLUCOSE => UDP + H+ + butein 4'-glucoside. EC 2.4.1.-; dG'0 -19.0 +/- 0.4 kcal/mol (eQuilibrator); MetaCyc RXN-8011
RXN-8012.c (rxn24568): Sulfuretin + UDP-GLUCOSE => UDP + H+ + sulfuretin 6-glucoside. EC 2.4.1.-; dG'0 -18.9 +/- 0.4 kcal/mol (eQuilibrator); MetaCyc RXN-8012
RXN-8140.c (rxn24648): pelargonidin 3-O-beta-D-caffeoylglucoside + UDP-GLUCOSE => UDP + H+ + Bisdemalonylsalvianin. EC 2.4.1.-; MetaCyc RXN-8140
RXN-8140.c.metaexp.CPD-12575 (rxn24649): UDP-glucose + pelargonidin 3-O-beta-D-caffeoylglucoside => UDP + H+ + Bisdemalonylsalvianin. EC 2.4.1.-; MetaCyc RXN-8140
RXN-8169.c (rxn24660): Cyanidin 3-O-glucoside + UDP-GLUCOSE => UDP + H+ + cyanidin-3,5-diglucoside. EC 2.4.1.-; dG'0 -18.9 +/- 0.4 kcal/mol (eQuilibrator); MetaCyc RXN-8169
RXN-8169.c.metaexp.CPD-12575 (rxn24661): UDP-glucose + Cyanidin 3-O-glucoside => UDP + H+ + cyanidin-3,5-diglucoside. EC 2.4.1.-, 2.4.1.298; dG'0 -18.3 +/- 0.5 kcal/mol (eQuilibrator); MetaCyc RXN-8169
RXN-8176.c (rxn24664): Cyanidin 3-O-glucoside + UDP-GLUCOSE <=> UDP + H+ + Cyanidin 3-O-sophoroside. EC 2.4.1.-; dG'0 -2.1 +/- 0.5 kcal/mol (eQuilibrator); MetaCyc RXN-8176
RXN-8177.c (rxn24665): Pelargonidin 3-glucoside + UDP-GLUCOSE <=> UDP + H+ + Pelargonidin 3-O-sophoroside. EC 2.4.1.-; dG'0 -2.1 +/- 0.5 kcal/mol (eQuilibrator); MetaCyc RXN-8177
RXN-8178.c (rxn24666): Mirtillin + UDP-GLUCOSE <=> UDP + H+ + Delphinidin 3-O-sophoroside. EC 2.4.1.-; dG'0 -2.1 +/- 0.5 kcal/mol (eQuilibrator); MetaCyc RXN-8178
RXN-8205.c (rxn24687): cyanidin 3-(p-coumaroyl)-glucoside + UDP-GLUCOSE => UDP + Shisonin. EC 2.4.1.-; MetaCyc RXN-8205
RXN-8205.c.metaexp.CPD-12575 (rxn24688): UDP-glucose + cyanidin 3-(p-coumaroyl)-glucoside => UDP + Shisonin. EC 2.4.1.-; MetaCyc RXN-8205
RXN-8228.c (rxn24707): Mirtillin + UDP-GLUCOSE => UDP + H+ + Delphin. EC 2.4.1.-; dG'0 -18.8 +/- 0.4 kcal/mol (eQuilibrator); MetaCyc RXN-8228
RXN-8234.c (rxn24711): delphinidin 3-O-glucosyl-5-O-caffeoylglucoside + UDP-GLUCOSE => UDP + H+ + delphinidin 3-O-glucosyl-5-O-caffeoylglucoside-3'-O-glucoside. EC 2.4.1.-; dG'0 -19.0 +/- 0.4 kcal/mol (eQuilibrator); MetaCyc RXN-8234
RXN-8265.c (rxn24729): glucosyl 3-quercetin + UDP-GLUCOSE <=> UDP + H+ + quercetin 3,5-O-diglucoside. EC 2.4.1.-; dG'0 -18.9 +/- 0.4 kcal/mol (eQuilibrator); MetaCyc RXN-8265
RXN-8265.c.metaexp.CPD-12575 (rxn24730): UDP-glucose + glucosyl 3-quercetin <=> UDP + H+ + quercetin 3,5-O-diglucoside. EC 2.4.1.-; dG'0 -18.3 +/- 0.5 kcal/mol (eQuilibrator); MetaCyc RXN-8265
RXN-8266.c (rxn24731): kaempferol-3-O-rhamnopyranoside + UDP-GLUCOSE <=> UDP + kaempferol 3-O-rhamnoside-7-O-glucoside. EC 2.4.1.-; MetaCyc RXN-8266
RXN-8266.c.metaexp.CPD-12575 (rxn24732): UDP-glucose + kaempferol-3-O-rhamnopyranoside <=> UDP + kaempferol 3-O-rhamnoside-7-O-glucoside. EC 2.4.1.-; MetaCyc RXN-8266
RXN-8267.c (rxn24733): Quercetin + UDP-L-rhamnose => UDP + 2 H+ + quercetin 3-O-rhamnoside. EC 2.4.1.-; MetaCyc RXN-8267
RXN-8268.c (rxn24734): quercetin 3-O-rhamnoside + UDP-GLUCOSE <=> UDP + Quercetin 3-O-rhamnoside 7-O-glucoside. EC 2.4.1.-; MetaCyc RXN-8268
RXN-8268.c.metaexp.CPD-12575 (rxn24735): UDP-glucose + quercetin 3-O-rhamnoside <=> UDP + Quercetin 3-O-rhamnoside 7-O-glucoside. EC 2.4.1.-; MetaCyc RXN-8268
RXN-8270.c (rxn24737): Kaempferol 3-O-glucoside + UDP-GLUCOSE <=> UDP + kaempferol 3,7-O-diglucoside. EC 2.4.1.-; MetaCyc RXN-8270
RXN-8270.c.metaexp.CPD-12575 (rxn24738): UDP-glucose + Kaempferol 3-O-glucoside <=> UDP + kaempferol 3,7-O-diglucoside. EC 2.4.1.-; MetaCyc RXN-8270
RXN-8271.c (rxn24739): glucosyl 3-quercetin + UDP-GLUCOSE <=> UDP + quercetin 3,7-O-diglucoside. EC 2.4.1.-; MetaCyc RXN-8271
RXN-8271.c.metaexp.CPD-12575 (rxn24740): UDP-glucose + glucosyl 3-quercetin <=> UDP + quercetin 3,7-O-diglucoside. EC 2.4.1.-; MetaCyc RXN-8271
RXN-8277.c (rxn24744): Galactinol + D-Pinitol <=> L-Inositol + O-alpha-D-galactopyranosyl-(1->2)-4-O-methyl-chiro-inositol. EC 2.4.1.-; dG'0 0.3 +/- 0.3 kcal/mol (eQuilibrator); MetaCyc RXN-8277
RXN-8278.c (rxn24745): Galactinol + D-Pinitol <=> L-Inositol + O-alpha-D-galactopyranosyl-(1->2)-3-O-methyl-chiro-inositol. EC 2.4.1.-; dG'0 0.3 +/- 0.3 kcal/mol (eQuilibrator); MetaCyc RXN-8278
RXN-8279.c (rxn24746): Galactinol + O-alpha-D-galactopyranosyl-(1->2)-4-O-methyl-chiro-inositol <=> L-Inositol + O-alpha-D-galactopyranosyl-(1->6)-O-alpha-D-galactopyranosyl-(1->2)-4-O-methyl-chiro-inositol. EC 2.4.1.-; dG'0 -1.2 +/- 0.3 kcal/mol (eQuilibrator); MetaCyc RXN-8279
RXN-8281.c (rxn24747): Galactinol + 4-O-Methyl-myo-inositol <=> L-Inositol + D-galactosylononitol. EC 2.4.1.-; dG'0 0.3 +/- 0.3 kcal/mol (eQuilibrator); MetaCyc RXN-8281
RXN-8282.c (rxn24748): Melitose + D-galactosylononitol <=> Stachyose + 4-O-Methyl-myo-inositol. EC 2.4.1.-; dG'0 -1.2 +/- 0.3 kcal/mol (eQuilibrator); MetaCyc RXN-8282
RXN-8283.c (rxn24749): Isosalipurpol + UDP-GLUCOSE => UDP + H+ + Phlorizin chalcone. EC 2.4.1.-; dG'0 -19.1 +/- 0.4 kcal/mol (eQuilibrator); MetaCyc RXN-8283
RXN-8284.c (rxn24750): Galactinol + Stachyose <=> L-Inositol + Verbascose. EC 2.4.1.-; dG'0 -1.3 +/- 0.2 kcal/mol (eQuilibrator); MetaCyc RXN-8284
RXN-8285.c (rxn24751): 2 Verbascose <=> Stachyose + Ajugose. EC 2.4.1.-; dG'0 0.2 +/- 0.1 kcal/mol (eQuilibrator); MetaCyc RXN-8285
RXN-8286.c (rxn24752): 2 Stachyose <=> Melitose + Verbascose. EC 2.4.1.-; dG'0 -0.5 +/- 0.4 kcal/mol (eQuilibrator); MetaCyc RXN-8286
RXN-8287.c (rxn24753): 2 Melitose <=> Sucrose + Stachyose. EC 2.4.1.-; MetaCyc RXN-8287
RXN-8288.c (rxn24754): Galactinol + Verbascose <=> L-Inositol + Ajugose. EC 2.4.1.-; dG'0 -1.2 +/- 0.3 kcal/mol (eQuilibrator); MetaCyc RXN-8288
RXN-8292.c (rxn24760): Galactinol + Sequoyitol <=> L-Inositol + D-galactosylononitol. EC 2.4.1.-; dG'0 0.3 +/- 0.3 kcal/mol (eQuilibrator); MetaCyc RXN-8292
RXN-8354.c (rxn24847): 6-Hydroxyflavone + UDP-GLUCOSE => UDP + H+ + 6-O-beta-D-glucosyl-6-hydroxyflavone. EC 2.4.1.-; dG'0 -19.1 +/- 0.4 kcal/mol (eQuilibrator); MetaCyc RXN-8354
RXN-8355.c (rxn24849): 7-Hydroxyflavone + UDP-GLUCOSE <=> UDP + 7-O-beta-D-glucosyl-7-hydroxyflavone. EC 2.4.1.-; MetaCyc RXN-8355
RXN-8435.c (rxn24921): UDP-galactose + D-chiro-Inositol <=> UDP + H+ + 2-O-alpha-D-galactopyranosyl-D-chiro-inositol. EC 2.4.1.-; dG'0 -0.9 +/- 0.6 kcal/mol (eQuilibrator); MetaCyc RXN-8435
RXN-8438.c (rxn24924): UDP-galactose + D-chiro-Inositol <=> UDP + H+ + O-alpha-D-galactopyranosyl-(1->3)-1D-chiro-inositol. EC 2.4.1.-; dG'0 -0.9 +/- 0.6 kcal/mol (eQuilibrator); MetaCyc RXN-8438
RXN-8453.c (rxn24932): Isosalipurpol + UDP-GLUCOSE => UDP + H+ + naringenin chalcone 4'-O-glucoside. EC 2.4.1.-; dG'0 -19.0 +/- 0.4 kcal/mol (eQuilibrator); MetaCyc RXN-8453
RXN-8455.c (rxn24936): Eriodictyol chalcone + UDP-GLUCOSE => UDP + H+ + pentahydroxychalcone 4'-O-glucoside. EC 2.4.1.-; dG'0 -19.0 +/- 0.4 kcal/mol (eQuilibrator); MetaCyc RXN-8455
RXN-8472.c (rxn24946): beta-D-Glucosyl crocetin + UDP-GLUCOSE <=> UDP + H+ + beta-D-Gentiobiosyl crocetin. EC 2.4.1.-; dG'0 -3.6 +/- 0.5 kcal/mol (eQuilibrator); MetaCyc RXN-8472
RXN-8474.c (rxn24949): Bis(beta-D-glucosyl) crocetin + UDP-GLUCOSE <=> UDP + H+ + trans-Crocetin (beta-D-glucosyl) (beta-D-gentibiosyl) ester. EC 2.4.1.-; dG'0 -3.6 +/- 0.5 kcal/mol (eQuilibrator); MetaCyc RXN-8474
RXN-8476.c (rxn24952): trans-Crocetin (beta-D-glucosyl) (beta-D-gentibiosyl) ester + UDP-GLUCOSE <=> UDP + H+ + Crocin. EC 2.4.1.-; dG'0 -3.6 +/- 0.5 kcal/mol (eQuilibrator); MetaCyc RXN-8476
RXN-8477.c (rxn24954): (3S)-3-Hydroxycyclocitral + UDP-GLUCOSE <=> UDP + H+ + Picrocrocin. EC 2.4.1.-; dG'0 -2.1 +/- 0.5 kcal/mol (eQuilibrator); MetaCyc RXN-8477
RXN-8479.c (rxn24956): Betanidin + UDP-GLUCOSE => UDP + H+ + Betanin. EC 2.4.1.-; dG'0 -19.0 +/- 0.4 kcal/mol (eQuilibrator); MetaCyc RXN-8479
RXN-8480.c (rxn24957): Betanidin + UDP-GLUCOSE => UDP + H+ + Gomphrenin-I. EC 2.4.1.-; dG'0 -19.0 +/- 0.4 kcal/mol (eQuilibrator); MetaCyc RXN-8480
RXN-8481.c (rxn24958): Leucodopachrome + UDP-GLUCOSE => UDP + H+ + cyclo-Dopa 5-O-glucoside. EC 2.4.1.-; dG'0 -19.1 +/- 0.4 kcal/mol (eQuilibrator); MetaCyc RXN-8481
RXN-8875.c (rxn25204): UDP-galactose + Solanidine <=> UDP + H+ + beta-D-Galactopyranoside, (3beta)-solanid-5-en-3-yl. EC 2.4.1.-; dG'0 -0.9 +/- 0.6 kcal/mol (eQuilibrator); MetaCyc RXN-8875
RXN-8882.c (rxn25208): Solanidine + UDP-GLUCOSE <=> UDP + H+ + beta-D-Glucopyranoside, (3beta)-solanid-5-en-3-yl. EC 2.4.1.-; dG'0 -2.1 +/- 0.5 kcal/mol (eQuilibrator); MetaCyc RXN-8882
RXN-8883.c (rxn25210): UDP-L-rhamnose + beta(1)-Chaconine <=> UDP + H+ + alpha-Chaconine. EC 2.4.1.-; dG'0 -2.1 +/- 0.5 kcal/mol (eQuilibrator); MetaCyc RXN-8883
RXN-8884.c (rxn25211): UDP-L-rhamnose + beta-solanine <=> UDP + H+ + alpha-solanine. EC 2.4.1.-; dG'0 -2.1 +/- 0.5 kcal/mol (eQuilibrator); MetaCyc RXN-8884
RXN-8887.c (rxn25213): ginsenoside Rd + UDP-GLUCOSE <=> UDP + H+ + ginsenoside Rb1. EC 2.4.1.-; dG'0 -3.6 +/- 0.5 kcal/mol (eQuilibrator); MetaCyc RXN-8887
RXN-9001.c (rxn25288): UDP-galactose + Oleanoic acid 3-O-glucuronide <=> UDP + H+ + oleanolate 3-beta-D-glucuronoside-(3,1)-galactoside. EC 2.4.1.-; dG'0 -0.9 +/- 0.6 kcal/mol (eQuilibrator); MetaCyc RXN-9001
RXN-9002.c (rxn25289): Oleanoic acid 3-O-glucuronide + UDP-GLUCOSE <=> UDP + oleanolate 3-beta-D-glucuronoside-28-glucoside. EC 2.4.1.-; dG'0 2.4 +/- 0.6 kcal/mol (eQuilibrator); MetaCyc RXN-9002
RXN-9004.c (rxn25292): UDP-galactose + oleanolate 3-beta-D-glucuronoside-28-glucoside <=> UDP + H+ + oleanolate 3-beta-D-glucuronoside-(3,1)-galactoside-28-glucoside. EC 2.4.1.-; dG'0 -0.9 +/- 0.6 kcal/mol (eQuilibrator); MetaCyc RXN-9004
RXN-9005.c (rxn25293): oleanolate 3-beta-D-glucuronoside-(3,1)-galactoside + UDP-GLUCOSE <=> UDP + oleanolate 3-beta-D-glucuronoside-(3,1)-galactoside-28-glucoside. EC 2.4.1.-; dG'0 2.4 +/- 0.6 kcal/mol (eQuilibrator); MetaCyc RXN-9005
RXN-9006.c (rxn25295): oleanolate-3-beta-D-glucuronoside-(3,1)-galactoside-(4,1)-glucoside + UDP-GLUCOSE <=> UDP + oleanolate-3-beta-D-glucuronoside-(3,1)-galactoside-(4,1)-glucoside-28-glucoside. EC 2.4.1.-; dG'0 2.4 +/- 0.6 kcal/mol (eQuilibrator); MetaCyc RXN-9006
RXN-9007.c (rxn25297): oleanolate 3-beta-D-glucuronoside-(3,1)-galactoside-28-glucoside + UDP-GLUCOSE <=> UDP + H+ + oleanolate-3-beta-D-glucuronoside-(3,1)-galactoside-(4,1)-glucoside-28-glucoside. EC 2.4.1.-; dG'0 -2.1 +/- 0.5 kcal/mol (eQuilibrator); MetaCyc RXN-9007
RXN-9008.c (rxn25299): oleanolate 3-beta-D-glucuronoside-(3,1)-galactoside + UDP-GLUCOSE <=> UDP + H+ + oleanolate-3-beta-D-glucuronoside-(3,1)-galactoside-(4,1)-glucoside. EC 2.4.1.-; dG'0 -2.1 +/- 0.5 kcal/mol (eQuilibrator); MetaCyc RXN-9008
RXN-9012.c (rxn25302): Gypsogenin + UDP-GLUCOSE <=> UDP + gypsogenin-28-beta-D-glucoside. EC 2.4.1.-; dG'0 2.0 +/- 0.6 kcal/mol (eQuilibrator); MetaCyc RXN-9012
RXN-9013.c (rxn25304): gypsogenate + UDP-GLUCOSE <=> UDP + gypsogenate-28-beta-D-glucoside. EC 2.4.1.-; dG'0 2.4 +/- 0.6 kcal/mol (eQuilibrator); MetaCyc RXN-9013
RXN-9014.c (rxn25306): 16-alpha-hydroxygypsogenate + UDP-GLUCOSE <=> UDP + 16-alpha--hydroxygypsogenic acid-28-beta-D-glucoside. EC 2.4.1.-; dG'0 2.4 +/- 0.6 kcal/mol (eQuilibrator); MetaCyc RXN-9014
RXN-9035.c (rxn25318): 2-beta,3-beta-Dihydroxyolean-12-ene-23,28-dioic acid + UDP-GLUCOSE <=> UDP + Medicagenate-Monoglucosides. EC 2.4.1.-; MetaCyc RXN-9035; not balanced as written (MI:C:-30/H:-44/O:-5/R:1|CI:1)
RXN-9036.c (rxn25319): (3-beta,4-alpha)-3,23-Dihydroxyolean-12-en-28-oic acid + UDP-GLUCOSE <=> UDP + Hederagenin-Monoglucosides. EC 2.4.1.-; MetaCyc RXN-9036; not balanced as written (MI:C:-30/H:-47/O:-3/R:1)
RXN-9037.c (rxn25320): Soyasapogenol B + UDP-GLUCOSE <=> UDP + Soyasapogenol-B-Monoglucosides. EC 2.4.1.-; MetaCyc RXN-9037; not balanced as written (MI:C:-30/H:-50/O:-2/R:1|CI:-1)
RXN-9038.c (rxn25321): Soyasapogenol E + UDP-GLUCOSE <=> UDP + Soyasapogenol-E-Monoglucosides. EC 2.4.1.-; MetaCyc RXN-9038; not balanced as written (MI:C:-30/H:-48/O:-2/R:1|CI:-1)
RXN-9074.c (rxn25352): Glucosylated-Glucose-Acceptors + IAA-Asp <=> IAA-Asp-N-Glc + Non-Glucosylated-Glucose-Acceptors. EC 2.4.1.-; MetaCyc RXN-9074
RXN-9075.c (rxn25353): Glucosylated-Glucose-Acceptors + IAA-Glu <=> IAA-Glu-N-Glc + Non-Glucosylated-Glucose-Acceptors. EC 2.4.1.-; MetaCyc RXN-9075
RXN-9076.c (rxn25354): Indoleacetate + Glucosylated-Glucose-Acceptors <=> IAA-N-Glc + Non-Glucosylated-Glucose-Acceptors. EC 2.4.1.-; MetaCyc RXN-9076
RXN-9081.c (rxn25359): Luteolin + Glucosylated-Glucose-Acceptors <=> H+ + Orientin + Non-Glucosylated-Glucose-Acceptors. EC 2.4.1.-; MetaCyc RXN-9081
RXN-9082.c (rxn25360): Orientin + Rhamonsylated-Rhamonsyl-Acceptors <=> Isoorientin 2''-O-rhamnoside + Non-Rhamonsylated-Rhamnosyl-Acceptors. EC 2.4.1.-; MetaCyc RXN-9082
RXN-9088.c (rxn25364): H+ + 2-indolinone-3-acetate + Glucosylated-Glucose-Acceptors <=> 1-O-{2-oxoindol-3-ylacetyl)-beta-D-glucopyranoside + Non-Glucosylated-Glucose-Acceptors. EC 2.4.1.-; MetaCyc RXN-9088
RXN-9094.c (rxn25366): UDPglucuronate + 1-4-beta-Xylan <=> UDP + Glucuronoxylans. EC 2.4.1.-; MetaCyc RXN-9094; not balanced as written (MI:C:6/H:6/O:6|CI:-2)
RXN-9097.c (rxn25367): 2-oxindole-3-acetyl-asp + Glucosylated-Glucose-Acceptors <=> OxIAA-Asp-N-Glc + Non-Glucosylated-Glucose-Acceptors. EC 2.4.1.-; MetaCyc RXN-9097
RXN-91.c (rxn25370): Ferulaldehyde + UDP-GLUCOSE => UDP + H+ + coniferaldehyde glucoside. EC 2.4.1.-; dG'0 -17.5 +/- 0.5 kcal/mol (eQuilibrator); MetaCyc RXN-91
RXN-91.c.metaexp.CPD-12575 (rxn25371): UDP-glucose + Ferulaldehyde => UDP + H+ + coniferaldehyde glucoside. EC 2.4.1.-; dG'0 -16.8 +/- 0.6 kcal/mol (eQuilibrator); MetaCyc RXN-91; Rhea 57708, 57709, 57710, 57711
RXN-9102.c (rxn25373): OxIAA-Asp-N-Glc + Glucosylated-Glucose-Acceptors <=> OxIAA-Asp-N-Glc-Glc + Non-Glucosylated-Glucose-Acceptors. EC 2.4.1.-; MetaCyc RXN-9102
RXN-92.c (rxn25440): Sinapaldehyde + UDP-GLUCOSE => UDP + H+ + sinapaldehyde glucoside. EC 2.4.1.-; dG'0 -19.1 +/- 0.4 kcal/mol (eQuilibrator); MetaCyc RXN-92
RXN-92.c.metaexp.CPD-12575 (rxn25441): UDP-glucose + Sinapaldehyde => UDP + H+ + sinapaldehyde glucoside. EC 2.4.1.-; dG'0 -18.4 +/- 0.5 kcal/mol (eQuilibrator); MetaCyc RXN-92; Rhea 57712, 57713, 57714, 57715
RXN-9308.c (rxn25491): H+ + 4,4'-Diaponeurosporenic acid + NDP-glucoses <=> Glycosyl-4,4'-diaponeurosporenoate + Nucleoside-Diphosphates. EC 2.4.1.M33; MetaCyc RXN-9308
RXN-9372.c (rxn25524): 7-deoxyloganetate + UDP-GLUCOSE <=> UDP + H+ + 7-Deoxyloganate. EC 2.4.1.-; dG'0 -2.1 +/- 0.5 kcal/mol (eQuilibrator); MetaCyc RXN-9372
RXN-9437.c (rxn25566): Afrormosin + UDP-GLUCOSE <=> UDP + afrormosin-7-O-glucoside. EC 2.4.1.-; MetaCyc RXN-9437
RXN-9463.c (rxn25589): GUANOSINE_DIPHOSPHATE_FUCOSE + Xyloglucans-Galactose-23 <=> GDP + H+ + XLFG-Xyloglucans. EC 2.4.1.-; MetaCyc RXN-9463
RXN-9463.g (rxn25590): GUANOSINE_DIPHOSPHATE_FUCOSE + Xyloglucans-Galactose-23 <=> GDP + H+ + XLFG-Xyloglucans. EC 2.4.1.-; MetaCyc RXN-9463; obsolete duplicate of rxn25589
RXN-95.c (rxn25629): Dihydroconiferyl alcohol + UDP-GLUCOSE => UDP + H+ + dihydroconiferyl alcohol glucoside. EC 2.4.1.-; dG'0 -19.1 +/- 0.4 kcal/mol (eQuilibrator); MetaCyc RXN-95
RXN-95.c.metaexp.CPD-12575 (rxn25630): UDP-glucose + Dihydroconiferyl alcohol => UDP + H+ + dihydroconiferyl alcohol glucoside. EC 2.4.1.-; dG'0 -18.4 +/- 0.5 kcal/mol (eQuilibrator); MetaCyc RXN-95
loliose synthase (rxn25943): UDP-galactose + Sucrose <=> UDP + H+ + alpha-D-Gal-(1->3)-alpha-D-Gal-(1->2)-beta-D-Fru. EC 2.4.1.-; MetaCyc RXN-9934
RXN0-5210.c (rxn26143): UDP-D-galacto-1,4-furanose + Glcp-alpha-octyl <=> UDP + H+ + Galf-beta-1,6-Glcp-alpha-octyl. EC 2.4.1.-; dG'0 -3.6 +/- 0.5 kcal/mol (eQuilibrator); MetaCyc RXN0-5210
tRNA-queuosine glutamyltransferase (rxn26345): ATP + L-Glutamate + tRNAs-Asp-with-queuosine <=> PPi + AMP + 2 H+ + tRNAs-with-glutamylated-queuosine. EC 2.4.1.-; MetaCyc RXN0-5422
RXN1F-443.c (rxn26521): dTDP-rhamnose + Kaempferol 3-O-glucoside <=> dTDP + kaempferol-3-O-glucopyranoside-7-O-rhamnopyranoside. EC 2.4.1.-; MetaCyc RXN1F-443
RXN1F-474.c (rxn26526): dTDP-rhamnose + Kaempferol => H+ + dTDP + kaempferol-3-O-rhamnopyranoside. EC 2.4.1.-; dG'0 -21.0 +/- 0.7 kcal/mol (eQuilibrator); MetaCyc RXN1F-474
inositol phosphoceramide synthase (rxn26748): Alpha-hydroxyphytoceramides + Inositol-Phosphates <=> IPC. EC 2.4.1.-; MetaCyc RXN3O-581; also called phophatidylinositol ceramide phosphoinositol transferase; not balanced as written (MI:C:21/H:41/O:-1|CI:1)
inositol phosphorylceramide mannosyltransferase (rxn26749): GDP-mannose + IPC <=> GDP + MIPC. EC 2.4.1.-; MetaCyc RXN3O-663; not balanced as written (MI:C:-21/H:-41/R:-1)
RXN3O-680.c (rxn26750): H+ + Inositol-Phosphates + MIPC <=> H2O + M(IP)2C. EC 2.4.1.-; MetaCyc RXN3O-680
RXNQT-4161.c (rxn27011): UDP-L-rhamnose + glucosyl 3-quercetin <=> UDP + quercetin-3-O-glucoside-7-O-rhamnoside. EC 2.4.1.-; MetaCyc RXNQT-4161
RXNQT-4162.c (rxn27012): UDP-L-rhamnose + quercetin 3-O-rhamnoside <=> UDP + quercetin-3-O-rhamnoside-7-O-rhamnoside. EC 2.4.1.-; MetaCyc RXNQT-4162
RXNQT-4397.c (rxn27090): Brassinolide + UDP-GLUCOSE <=> UDP + H+ + brassinolide-23-O-glucoside. EC 2.4.1.-; dG'0 -2.6 +/- 0.5 kcal/mol (eQuilibrator); MetaCyc RXNQT-4397
RXNQT-4398.c (rxn27092): Castasterone + UDP-GLUCOSE <=> UDP + H+ + castasterone-23-O-glucoside. EC 2.4.1.-; dG'0 -2.6 +/- 0.5 kcal/mol (eQuilibrator); MetaCyc RXNQT-4398
RXN-4726.n (rxn28299): Dihydrozeatin + UDP-GLUCOSE <=> UDP + H+ + Dihydrozeatin-O-glucoside. EC 2.4.1.-; dG'0 -3.6 +/- 0.5 kcal/mol (eQuilibrator); MetaCyc RXN-4726; obsolete duplicate of rxn23985
glucosyltransferase (rxn28835): CPD2GG-5240 <=> 3-glc, 28-ara-rha-xyl medicagenic acid. EC 2.4.1.-; not balanced as written (MI:C:22/H:36/O:17)
mannosyltransferase family (rxn31283): Dolichyl phosphate D-mannose + G00145 <=> Dolichyl phosphate + G00146. EC 2.4.1.-; not balanced as written (CPDFORMERROR)
mannosyltransferase, putative (rxn31284): Dolichyl phosphate D-mannose + G00148 <=> Dolichyl phosphate + G00149. EC 2.4.1.-; not balanced as written (CPDFORMERROR)
galactoside 2-alpha-L-fucosyltransferase / xyloglucan alpha-(1,2)-fucosyltransferase (FUT1) (FT1) (rxn31294): GDP-L-fucose + nLc5Cer <=> GDP + Type II B antigen. EC 2.4.1.-; KEGG R06027; not balanced as written (CPDFORMERROR)
alpha-1,3-mannosyltransferase (rxn31303): Dolichyl phosphate D-mannose + G00006 <=> Dolichyl phosphate + G10595. EC 2.4.1.-; not balanced as written (CPDFORMERROR)
curculin-like (mannose-binding) lectin family protein (rxn31304): Dolichyl phosphate D-mannose + G10595 <=> Dolichyl phosphate + G10596. EC 2.4.1.-; not balanced as written (CPDFORMERROR)
curculin-like (mannose-binding) lectin family protein (rxn31305): Dolichyl phosphate D-mannose + G10597 <=> Dolichyl phosphate + G00007. EC 2.4.1.-; not balanced as written (CPDFORMERROR)
ALG6, ALG8 glycosyltransferase family (rxn31306): Dolichyl beta-D-glucosyl phosphate + G00007 <=> Dolichyl phosphate + G10598. EC 2.4.1.-; not balanced as written (CPDFORMERROR)
ALG6, ALG8 glycosyltransferase family protein (rxn31307): Dolichyl beta-D-glucosyl phosphate + G10598 <=> Dolichyl phosphate + G10599. EC 2.4.1.-; not balanced as written (CPDFORMERROR)
expressed protein (rxn31308): Dolichyl beta-D-glucosyl phosphate + G10599 <=> Dolichyl phosphate + G00008. EC 2.4.1.-; not balanced as written (CPDFORMERROR)
UDP-sulfoquinovose:DAG sulfoquinovosyltransferase (sulfolipid synthase) (SQD2) (rxn31311): UDP-6-sulfoquinovose + 1,2-Diacyl-sn-glycerol <=> UDP + H+ + SQDG. EC 2.4.1.-; KEGG R06867; also called UDP-sulfoquinovose:diacylglycerol alpha-D-sulfoquinovosyltransferase; obsolete duplicate of rxn07172
R_UDP_N_acetyl_D_glucosamine_ribostamycin_N_acetyl_D_glucosaminyltransferase (rxn31550): UDP-N-acetylglucosamine + Vistamycin <=> UDP + H+ + 2'''-N-Acetyl-6'''-deamino-6'''-hydroxyneomycin C. EC 2.4.1.-, 2.4.1.285; KEGG R08900; MetaCyc RXN-13176; Rhea 33951, 33952, 33953, 33954; also called UDP-GlcNAc:ribostamycin N-acetylglucosaminyltransferase; UDP-N-acetyl-D-glucosamine:ribostamycin N-acetyl-D-glucosaminyltransferase; UDP-N-acetyl-alpha-D-glucosamine:ribostamycin N-acetyl-D-glucosaminyltransferase; obsolete duplicate of rxn15854
R03354_c (rxn31672): UDP-galactose + Glucocerebroside <=> ADP + UDP + LacCer. EC 2.4.1.-; not balanced as written (MI:C:10/H:11/N:5/O:10/P:2|CI:-4)
RXN-8286 (rxn31858): 2 Stachyose <=> Melitose + Verbascose. EC 2.4.1.-; dG'0 -0.5 +/- 0.4 kcal/mol (eQuilibrator); MetaCyc RXN-8286; obsolete duplicate of rxn24752, rxn31861, rxn31925
RXN-8286 (rxn31861): 2 Stachyose <=> Melitose + Verbascose. EC 2.4.1.-; dG'0 -0.5 +/- 0.4 kcal/mol (eQuilibrator); MetaCyc RXN-8286; obsolete duplicate of rxn24752, rxn31858, rxn31925
RXN-8286 (rxn31925): 2 Stachyose <=> Melitose + Verbascose. EC 2.4.1.-; dG'0 -0.5 +/- 0.4 kcal/mol (eQuilibrator); MetaCyc RXN-8286; obsolete duplicate of rxn24752, rxn31858, rxn31861
RXN-8285 (rxn32140): 2 Verbascose <=> Stachyose + Ajugose. EC 2.4.1.-; dG'0 0.2 +/- 0.1 kcal/mol (eQuilibrator); MetaCyc RXN-8285; obsolete duplicate of rxn24751
RXN-8284 (rxn32443): Galactinol + Stachyose <=> L-Inositol + Verbascose. EC 2.4.1.-; dG'0 -1.3 +/- 0.2 kcal/mol (eQuilibrator); MetaCyc RXN-8284; obsolete duplicate of rxn24750
RXN-8288 (rxn33385): Galactinol + Verbascose <=> L-Inositol + Ajugose. EC 2.4.1.-; dG'0 -1.2 +/- 0.3 kcal/mol (eQuilibrator); MetaCyc RXN-8288; obsolete duplicate of rxn24754
- (rxn33694): UDP-galactose + Cerebroside <=> UDP + H+ + Digalactosylceramide. EC 2.4.1.-; KEGG R04016; obsolete duplicate of rxn02820
RXN-10690.c.metaexp.CPD-11253_CPD-12575 (rxn37028): UDP-glucose + E-12-hydroxyjasmonate <=> UDP + H+ + Tuberonic acid glucoside. EC 2.4.1.-; dG'0 -3.0 +/- 0.6 kcal/mol (eQuilibrator); MetaCyc RXN-10690
RXN-11655.c.metaexp.CPD-12575 (rxn37085): UDP-glucose + Indolebutyric acid <=> UDP + IBA-Glc. EC 2.4.1.-; dG'0 2.7 +/- 0.7 kcal/mol (eQuilibrator); MetaCyc RXN-11655; Rhea 62708, 62709, 62710, 62711
RXN-11658.c.metaexp.CPD-12575 (rxn37086): UDP-glucose + SALC => UDP + H+ + 2-O-beta-glucopyranosylsalicylic acid. EC 2.4.1.-; dG'0 -18.4 +/- 0.5 kcal/mol (eQuilibrator); MetaCyc RXN-11658; Rhea 62312, 62313, 62314, 62315
RXN-11659.c.metaexp.CPD-12575 (rxn37087): UDP-glucose + SALC <=> UDP + 2-hydroxybenzoic acid glucose ester. EC 2.4.1.-; dG'0 2.7 +/- 0.7 kcal/mol (eQuilibrator); MetaCyc RXN-11659; Rhea 62316, 62317, 62318, 62319
RXN-11660.c.metaexp.CPD-12575 (rxn37088): UDP-glucose + Benzoate <=> UDP + benzenecarboxylic acid beta-D-glucose ester. EC 2.4.1.-; dG'0 2.7 +/- 0.7 kcal/mol (eQuilibrator); MetaCyc RXN-11660
RXN-11705.c.metaexp.CPD-12575 (rxn37091): UDP-glucose + Gentisate => UDP + H+ + 2,5-dihydroxybenzoate 5-O-beta-D-glucoside. EC 2.4.1.-; dG'0 -18.4 +/- 0.5 kcal/mol (eQuilibrator); MetaCyc RXN-11705
alpha-D-glucopyranosyl-diphosphoundecaprenol glucosyltransferase (rxn37094): UDP-glucose + alpha-D-glucopyranosyl-diphosphoundecaprenol <=> UDP + H+ + D-Glc-beta-(1,4)-Glc-alpha-1-diphosphoundecaprenol. EC 2.4.1.-; dG'0 -1.4 +/- 0.6 kcal/mol (eQuilibrator); MetaCyc RXN-11792
RXN-11853.c.metaexp.CPD-12575 (rxn37097): UDP-glucose + Anthranilate <=> UDP + 1-O-beta-D-Glucopyranosyl anthranilate. EC 2.4.1.-; dG'0 2.7 +/- 0.7 kcal/mol (eQuilibrator); MetaCyc RXN-11853
RXN-12041.c.metaexp.CPD-12575 (rxn37102): UDP-glucose + 3-Phosphoglycerate <=> UDP + H+ + 2-O-(alpha-D-Glucopyranosyl)-3-phospho-D-glycerate. EC 2.4.1.-; dG'0 -3.3 +/- 0.7 kcal/mol (eQuilibrator); MetaCyc RXN-12041; Rhea 31319, 31320, 31321, 31322; also called UDP-glucose glucosyl-3-phosphoglycerate synthase
paromamine glucosyltransferase (rxn37183): UDP-glucose + Paromamine <=> UDP + H+ + 6-O-Glc-paromamine. EC 2.4.1.-; dG'0 -1.4 +/- 0.6 kcal/mol (eQuilibrator); MetaCyc RXN-13164; Rhea 35927, 35928, 35929, 35930
RXN-7064.c.metaexp.CPD-12575 (rxn37277): UDP-glucose + Curcumin monoglucoside <=> UDP + H+ + curcumin 4'-O-beta-D-gentiobioside. EC 2.4.1.-; dG'0 -3.0 +/- 0.6 kcal/mol (eQuilibrator); MetaCyc RXN-7064
RXN-7065.c.metaexp.CPD-12575 (rxn37278): UDP-glucose + Curcumin diglucoside <=> UDP + H+ + curcumin 4'-O-beta-D-gentiobiosyl 4''-O-beta-D-glucoside. EC 2.4.1.-; dG'0 -3.0 +/- 0.6 kcal/mol (eQuilibrator); MetaCyc RXN-7065
RXN-7066.c.metaexp.CPD-12575 (rxn37279): UDP-glucose + curcumin 4'-O-beta-D-gentiobioside => UDP + H+ + curcumin 4'-O-beta-D-gentiobiosyl 4''-O-beta-D-glucoside. EC 2.4.1.-; dG'0 -18.4 +/- 0.5 kcal/mol (eQuilibrator); MetaCyc RXN-7066
RXN-7067.c.metaexp.CPD-12575 (rxn37280): UDP-glucose + curcumin 4'-O-beta-D-gentiobiosyl 4''-O-beta-D-glucoside <=> UDP + H+ + curcumin 4',4''-O-beta-D-digentiobioside. EC 2.4.1.-; dG'0 -3.0 +/- 0.6 kcal/mol (eQuilibrator); MetaCyc RXN-7067
RXN-8005.c.metaexp.CPD-12575 (rxn37342): UDP-glucose + IdB 1027 <=> UDP + H+ + cyanidin 5-O-beta-D-glucoside. EC 2.4.1.-; dG'0 -19.0 +/- 0.5 kcal/mol (eQuilibrator); MetaCyc RXN-8005
RXN-8006.c.metaexp.CPD-12575 (rxn37343): UDP-glucose + cyanidin 5-O-beta-D-glucoside => UDP + cyanidin-3,5-diglucoside. EC 2.4.1.-; MetaCyc RXN-8006
RXN-8010.c.metaexp.CPD-12575 (rxn37344): UDP-glucose + Isoliquiritigenin => UDP + H+ + isoliquiritigenin 4'-glucoside. EC 2.4.1.-; dG'0 -18.4 +/- 0.5 kcal/mol (eQuilibrator); MetaCyc RXN-8010
RXN-8011.c.metaexp.CPD-12575 (rxn37345): UDP-glucose + Butein => UDP + H+ + butein 4'-glucoside. EC 2.4.1.-; dG'0 -18.4 +/- 0.5 kcal/mol (eQuilibrator); MetaCyc RXN-8011
RXN-8012.c.metaexp.CPD-12575 (rxn37346): UDP-glucose + Sulfuretin => UDP + H+ + sulfuretin 6-glucoside. EC 2.4.1.-; dG'0 -18.2 +/- 0.5 kcal/mol (eQuilibrator); MetaCyc RXN-8012
RXN-8234.c.metaexp.CPD-12575 (rxn37350): UDP-glucose + delphinidin 3-O-glucosyl-5-O-caffeoylglucoside => UDP + H+ + delphinidin 3-O-glucosyl-5-O-caffeoylglucoside-3'-O-glucoside. EC 2.4.1.-; dG'0 -18.3 +/- 0.5 kcal/mol (eQuilibrator); MetaCyc RXN-8234
RXN-8354.c.metaexp.CPD-12575 (rxn37353): UDP-glucose + 6-Hydroxyflavone => UDP + H+ + 6-O-beta-D-glucosyl-6-hydroxyflavone. EC 2.4.1.-; dG'0 -18.4 +/- 0.5 kcal/mol (eQuilibrator); MetaCyc RXN-8354
RXN-8355.c.metaexp.CPD-12575 (rxn37354): UDP-glucose + 7-Hydroxyflavone <=> UDP + 7-O-beta-D-glucosyl-7-hydroxyflavone. EC 2.4.1.-; MetaCyc RXN-8355
RXN-8453.c.metaexp.CPD-12575 (rxn37355): UDP-glucose + Isosalipurpol => UDP + H+ + naringenin chalcone 4'-O-glucoside. EC 2.4.1.-; dG'0 -18.4 +/- 0.5 kcal/mol (eQuilibrator); MetaCyc RXN-8453
RXN-8455.c.metaexp.CPD-12575 (rxn37356): UDP-glucose + Eriodictyol chalcone => UDP + H+ + pentahydroxychalcone 4'-O-glucoside. EC 2.4.1.-; dG'0 -18.4 +/- 0.5 kcal/mol (eQuilibrator); MetaCyc RXN-8455
RXN-8472.c.metaexp.CPD-12575 (rxn37357): UDP-glucose + beta-D-Glucosyl crocetin <=> UDP + H+ + beta-D-Gentiobiosyl crocetin. EC 2.4.1.-; dG'0 -3.0 +/- 0.6 kcal/mol (eQuilibrator); MetaCyc RXN-8472; Rhea 42388, 42389, 42390, 42391
RXN-8474.c.metaexp.CPD-12575 (rxn37358): UDP-glucose + Bis(beta-D-glucosyl) crocetin <=> UDP + H+ + trans-Crocetin (beta-D-glucosyl) (beta-D-gentibiosyl) ester. EC 2.4.1.-, 2.4.1.330; dG'0 -3.0 +/- 0.6 kcal/mol (eQuilibrator); MetaCyc RXN-8474; Rhea 30899, 30900, 30901, 30902
RXN-8476.c.metaexp.CPD-12575 (rxn37359): UDP-glucose + trans-Crocetin (beta-D-glucosyl) (beta-D-gentibiosyl) ester <=> UDP + H+ + Crocin. EC 2.4.1.-; dG'0 -3.0 +/- 0.6 kcal/mol (eQuilibrator); MetaCyc RXN-8476; Rhea 38859, 38860, 38861, 38862
RXN-8477.c.metaexp.CPD-12575 (rxn37360): UDP-glucose + (3S)-3-Hydroxycyclocitral <=> UDP + H+ + Picrocrocin. EC 2.4.1.-; dG'0 -1.4 +/- 0.6 kcal/mol (eQuilibrator); MetaCyc RXN-8477
RXN-8882.c.metaexp.CPD-12575 (rxn37376): UDP-glucose + Solanidine <=> UDP + H+ + beta-D-Glucopyranoside, (3beta)-solanid-5-en-3-yl. EC 2.4.1.-; dG'0 -1.4 +/- 0.6 kcal/mol (eQuilibrator); MetaCyc RXN-8882; Rhea 66280, 66281, 66282, 66283
RXN-8887.c.metaexp.CPD-12575 (rxn37377): UDP-glucose + ginsenoside Rd <=> UDP + H+ + ginsenoside Rb1. EC 2.4.1.-, 2.4.1.314; dG'0 -3.0 +/- 0.6 kcal/mol (eQuilibrator); MetaCyc RXN-8887; Rhea 20872, 20873, 20874, 20875
RXN-9002.c.metaexp.CPD-12575 (rxn37387): UDP-glucose + Oleanoic acid 3-O-glucuronide <=> UDP + oleanolate 3-beta-D-glucuronoside-28-glucoside. EC 2.4.1.-; dG'0 3.1 +/- 0.7 kcal/mol (eQuilibrator); MetaCyc RXN-9002
RXN-9005.c.metaexp.CPD-12575 (rxn37388): UDP-glucose + oleanolate 3-beta-D-glucuronoside-(3,1)-galactoside <=> UDP + oleanolate 3-beta-D-glucuronoside-(3,1)-galactoside-28-glucoside. EC 2.4.1.-; dG'0 3.1 +/- 0.7 kcal/mol (eQuilibrator); MetaCyc RXN-9005
RXN-9006.c.metaexp.CPD-12575 (rxn37389): UDP-glucose + oleanolate-3-beta-D-glucuronoside-(3,1)-galactoside-(4,1)-glucoside <=> UDP + oleanolate-3-beta-D-glucuronoside-(3,1)-galactoside-(4,1)-glucoside-28-glucoside. EC 2.4.1.-; dG'0 3.1 +/- 0.7 kcal/mol (eQuilibrator); MetaCyc RXN-9006
RXN-9007.c.metaexp.CPD-12575 (rxn37390): UDP-glucose + oleanolate 3-beta-D-glucuronoside-(3,1)-galactoside-28-glucoside <=> UDP + H+ + oleanolate-3-beta-D-glucuronoside-(3,1)-galactoside-(4,1)-glucoside-28-glucoside. EC 2.4.1.-; dG'0 -1.4 +/- 0.6 kcal/mol (eQuilibrator); MetaCyc RXN-9007
RXN-9008.c.metaexp.CPD-12575 (rxn37391): UDP-glucose + oleanolate 3-beta-D-glucuronoside-(3,1)-galactoside <=> UDP + H+ + oleanolate-3-beta-D-glucuronoside-(3,1)-galactoside-(4,1)-glucoside. EC 2.4.1.-; dG'0 -1.4 +/- 0.6 kcal/mol (eQuilibrator); MetaCyc RXN-9008